Phosphoserine
Homo sapiens, Comparative Toxicogenomics Database, MeSH D010768

Interactions in context:
- MAPT protein mutant form results in decreased abundance of Phosphoserine (PMID 39172838)
- PF-06840003 inhibits the reaction [MAPT protein mutant form results in decreased abundance of Phosphoserine] (PMID 39172838)
